Organism: Haemophilus ducreyi 35000HP
Source: RegPrecise 3
Regulator type: Transcription factor
Regulation mode: repressor (activator)
Size: 11 genes in 7 operons
Method: comparative genomics reconstruction; positions are relative to the first gene's start codon

Regulated operons:
Operon exbB-exbD-tonB
  Site: GAAAATAACAATTATTGTC at -125 (score 4.3)
  exbB (HD0329): Ferric siderophore transport system, biopolymer transport protein ExbB
  exbD (HD0328): TonB system transport protein ExbD type-2/biopolymer transport protein
  tonB (HD0327): Ferric siderophore transport system, periplasmic binding protein TonB
Operon ssb
  Site: AAAAATTTTAATTATTATC at -126 (score 4.6)
  ssb (HD1285): Single-stranded DNA-binding protein
Operon sitA-sitB
  Site: GCGAATTATTCTCAATAAC at -57 (score 4.3)
  sitA (HD1816): Manganese ABC transporter, periplasmic-binding protein SitA
  sitB (HD1817): Manganese ABC transporter, ATP-binding protein SitB
Operon hemR
  Sites: AAAAATGATAATTATTACC at -74 (score 5.1); GATAATTATTACCAATTTA at -68 (score 4.6)
  hemR (HD0388): TonB-dependent hemin receptor, outer membrane protein
Operon hgp
  Sites: GTTTTTGATAATCGTTTTT at -73 (score 4.3); GATAATCGTTTTTATTAAA at -67 (score 4.3)
  hgp (HD2025): Probable hemoglobin and hemoglobin-haptoglobin-binding protein, TonB-dependent receptor
Operon tyrS
  Sites: TGCATTGAGAATCATTATC at -184 (score 4.4); GAGAATCATTATCATTAAC at -178 (score 5.3)
  tyrS (HD0693): Tyrosyl-tRNA synthetase (EC 6.1.1.1)
Operon hutW-COG0702
  Site: GTTGATAAAAATCAATATC at -80 (score 4.3)
  hutW (HD0037): Radical SAM family protein HutW, similar to coproporphyrinogen III oxidase, oxygen-independent, associated with heme uptake / Putative heme iron utilization protein # hutX
  COG0702 (HD0038): hypothetical protein

Regulon: Fur regulon
Biological process: Iron homeostasis
Effector: Iron ion, (Fe2+)
Regulator family: FUR
Regulator locus tag: HD0367
Regulog: Fur - Pasteurellales
